Relations of Homo sapiens G3BP2 in Comparative Toxicogenomics Database, through Pathway Commons
This database curates links between chemicals and genes. Its gene-to-gene pairs are inferred by rule, often only because both genes are linked to the same chemical, so the cited papers may not show a direct effect.

G3BP2 has its expression controlled by FGF2 [PMID 37664457]; NOG [PMID 27188386].
G3BP2 has its state changed by ABCB1 [PMID 25728017, 28903495]; ALAD [PMID 16341691, 19515364, 20510440, 28903495, 30025905, 30081045]; ALDH2 [PMID 28212632, 28903495]; AQP7 [PMID 11972053, 32406909]; AQP9 [PMID 11972053, 19341753, 32406909]; AS3MT [PMID 28537708, 32406909]; BACH1 [PMID 28903495, 36096218]; CTSL [PMID 23968587, 32406909]; GCLM [PMID 25728017, 28903495]; GSTO1 [PMID 16930657, 32406909]; GSTT1 [PMID 25728017, 28903495]; HECTD4 [PMID 28212632, 28903495]; MT2A [PMID 22005883, 28903495]; MYL2 [PMID 28212632, 28903495]; PNP [PMID 12928150, 19248796, 32406909]; SLC11A2 [PMID 25483413, 28903495]; SLC4A7 [PMID 17687451, 28903495]; SLCO1B1 [PMID 16479312, 32406909]; STIM1 [PMID 24953315, 28903495]; TRPC1 [PMID 24953315, 28903495]; VDR [PMID 19515364, 20692022, 23433214, 28903495].
G3BP2 is affected by 17beta-hydroxy-5alpha-androstan-3-one [PMID 29581250]; 4,4'-sulfonyldiphenol [PMID 34186270]; Arsenic Trioxide [PMID 15894607]; CGP 52608 [PMID 28238834]; Cuprizon [PMID 34122009]; Enterolactone [PMID 19167446]; FR900359 [PMID 37730182]; N(alpha)-methyl-L-tryptophan [PMID 31054353]; N-methyl-4-phenylpyridinium [PMID 24810058]; all-trans-retinoic acid [PMID 15894607, 23724009]; aristolochic acid A [PMID 33212167]; arsenite(3-) [PMID 23279204, 32406909]; benzatropine [PMID 34122009]; benzo[a]pyrene [PMID 20498004, 27901495]; benzo[a]pyrene diol epoxide I [PMID 26238291]; bisphenol A [PMID 25047013, 29097150, 37567409]; caffeine [PMID 35688186]; coumarin [PMID 35688186]; coumestrol [PMID 19167446]; crocidolite asbestos [PMID 17331233]; deguelin [PMID 33512557]; dorsomorphin [PMID 27188386]; hydrogen peroxide [PMID 20044591]; ivermectin [PMID 32959892]; lead(0) [PMID 28903495].
G3BP2 is affected by methylmercury chloride [PMID 26272509]; nickel atom [PMID 24768652, 25583101]; ribonucleotide; sodium arsenite [PMID 21457566, 30528433]; sulforaphane [PMID 31838189]; temozolomide [PMID 31758290]; trichostatin A [PMID 26272509, 27188386]; valproic acid [PMID 23179753, 27188386, 29154799].
G3BP2 is in a complex with G3BP1; RORA.